L-thyroxine (Homo sapiens): relations recorded in Recon X
Pathway Commons derived these pairs by rule from the database's reactions. Any PMIDs belong to those reactions, and may not test the pair.

L-thyroxine is produced from 3,5-diiodo-L-tyrosine [PMID 2997169, 3153466, 3475693]; hydrogen peroxide [PMID 2997169, 3153466, 3475693].
L-thyroxine is used to produce UDP(3-) [PMID 7263841, 8405382].
L-thyroxine reacts with UDP-alpha-D-glucuronate(3-) [PMID 7263841, 8405382].